MNXR171762: reaction in the MetaNetX namespace

Reaction: iminosuccinate (MNXM1370456) + H2O (WATER) = (3S)-3-hydroxy-D-aspartate (MNXM5371)
Mass and charge balanced.
Compounds:
- iminosuccinate (MNXM1370456; chebi:77875), C4H4NO4, charge -1, SMILES [NH2+]=C(CC(=O)[O-])C(=O)[O-]
- H2O (WATER; mnx:WATER), H2O, charge 0, SMILES [H]O[H]
- (3S)-3-hydroxy-D-aspartate (MNXM5371; chebi:60894), C4H6NO5, charge -1, SMILES [NH3+][C@@H](C(=O)[O-])[C@H](O)C(=O)[O-]

The same reaction in each source database:
- Rhea 62112: (3S)-3-hydroxy-D-aspartate = iminosuccinate + H2O
